CLEC4C (Homo sapiens): relations recorded in Comparative Toxicogenomics Database

CLEC4C is affected by 4,4'-sulfonyldiphenol [PMID 33476716]; benzo[a]pyrene [PMID 27901495]; formaldehyde [PMID 27905399]; hydroquinone O-beta-D-glucopyranoside [PMID 17103032]; kojic acid [PMID 16595896]; nickel atom [PMID 24768652]; silicon dioxide [PMID 25895662].